DNAJC1 (DnaJ (Hsp40) homolog, subfamily C, member 1)
Signalling relations curated in SPIKE. Organism: Homo sapiens.

Interacts with: MT1H (Y2H) [PMID 17145710]; ABHD16A (Y2H) [PMID 14667819, 17145710]; GPANK1 (Y2H) [PMID 14667819]; SERPINA3 (Y2H) [PMID 14668352]